Kinetic measurements of one enzymatic reaction
Bos taurus: xanthine oxidase (EC 1.17.3.2), XDH (P80457). Source: Xanthine oxidase from human liver: purification and characterization (PMID 3010873).
  - forward direction; tissue milk; rate law Michaelis-Menten; pH 6.8, 37 °C; Km(6'-Deoxyacyclovir) 0.0009 ± 0.00012 M, Vmax 2.35e-05 ± 1.167e-06 mol s^-1 g^-1
Homo sapiens: xanthine oxidase (EC 1.17.3.2), XDH (P47989). Source: Xanthine oxidase from human liver: purification and characterization (PMID 3010873).
  - forward direction; tissue liver; rate law Michaelis-Menten; pH 6.8, 37 °C; Km(6'-Deoxyacyclovir) 0.00014 ± 1.8e-05 M, Vmax 2.4e-06 ± 1.167e-07 mol s^-1 g^-1

Reaction: H2O + O2 + 6'-Deoxyacyclovir <-> H2O2 + 6-Deoxy-8-hydroxyacyclovir (SABIO-RK)